Acetylcholine accumulation in synapses leads to Acetylcholinesterase (AchE) Inhibition
Key event relationship 459, AOP-Wiki
Upstream event: Acetylcholine accumulation in synapses
Downstream event: Acetylcholinesterase (AchE) Inhibition

Part of:
- Neuron defect induced early behavioral change (AOP 471)